Ion channels as a therapeutic target for renal fibrosis
Ion channels as a therapeutic target for renal fibrosis. Peng Yan, et al. Front Physiol. 2022;13:1019028. PMC9581181, F4

Diagram illustrating KCa3.1 channels activity regulating Ca2+ influx-dependent fibrosis pathway and regulation of KATP channels opening. (A). KCa3.1 channels form a positive feedback loop with Ca2+ channels. TGF -β exposure promotes Ca2+ inward flow, and Ca2+ binding to the KCa3.1 channel CAM allosterically opens the channel, creating a membrane hyperpolarization or repolarization that further promotes Ca2+ inward flow, thereby triggering Ca2+ channels-mediated renal fibrosis. (B). ATP binds to Kir6 subunits to inhibit the channel, while KATP opens in response to ADP dissociation at the SUR subunit. The iptakalim (a novel KATP channel opener) can open KATP channels to inhibit renal fibrosis. CAM, calmodulin; KCa3.1, Ca2+-activated K+ channel 3.1; KATP, ATP-sensitive K+ channels.

Candidate Homo sapiens genes, from OCR of the figure and alias matching: TGFB1, TGFB2, TGFB3, KCNN4, ATP8A2, CFAP298, ABCC8, WDTC1
